MNXR100489: H2 mannosyltransferase, endoplasmic reticulum

Reaction: Dimannosyl-glucosaminyl-acylphosphatidylinositol (H3) (MNXM163795) + Dolichol phosphate (MNXM51499) = Mannosyl-glucosaminyl-acylphosphatidylinositiol (H2) (MNXM163846) + Dolichyl phosphate D mannose (MNXM733603)
Not balanced or not checked.
Compounds:
- Dimannosyl-glucosaminyl-acylphosphatidylinositol (H3) (MNXM163795; biggM:m2gacpail_cho)
- Dolichol phosphate (MNXM51499; hmdb:HMDB0006353), C15H29O4P, charge 0, SMILES CC(C)=CCC/C(C)=C/CCC(C)CCOP(=O)(O)O
- Mannosyl-glucosaminyl-acylphosphatidylinositiol (H2) (MNXM163846; biggM:mgacpail_cho)
- Dolichyl phosphate D mannose (MNXM733603; biggM:dolmanp)

The same reaction in each source database:
- BiGG H2MTer (H2 mannosyltransferase, endoplasmic reticulum): Dolichol phosphate C15H27O4P + H+ + Dimannosyl-glucosaminyl-acylphosphatidylinositol (H3) = Dolichyl phosphate D mannose C21H38O9P + Mannosyl-glucosaminyl-acylphosphatidylinositiol (H2)
